Organism: Mammalia
Source: CORUM
Purification: affinity chromatography technologies
Reference: PMID 11882657

Subunits (3):
- ITGA9: Integrin alpha-9 
- Adam3: Adam3 protein
- ITGB1: Integrin beta-1

Complex: ITGA9-ITGB1-ADAM3 complex
Alpha9-beta1-ADAM interactions may have a broad significance in many biological and pathological processes such as fertilization, development, and tissue remodeling.
Synonyms: integrin complex
Functions: protein binding
